# FAK/Src signaling pathway
Organism: Homo sapiens
Source: CPAD, pathway

Members (3):
- ITGBL1, LOXL4, SPON1